Regulon: PhnR regulon
Organism: Vibrio shilonii AK1
Source: RegPrecise 3
Regulator type: Transcription factor
Regulation mode: repressor
Size: 14 genes in 5 operons
Method: comparative genomics reconstruction; positions are relative to the first gene's start codon
Biological process: Phosphonate utilization; 2-aminoethylphosphonate utilization
Regulator family: GntR/Others
Regulator locus tag: VSAK1_17747
Regulog: PhnR - Vibrionales

Regulated operons:
Operon phnS
  Sites: TATTTGGACTATACCAATTT at -214 (score 5.5); AAACTGGTACAGACCAAATC at -35 (score 5)
  phnS (VSAK1_17762): 2-aminoethylphosphonate ABC transporter, periplasmic binding component (TC 3.A.1.9.1)
Operon phnT-phnU-phnR
  Sites: CCAATGAAATATACCAGATT at -53 (score 4.7); AATTTGGTATATACCATTTG at -31 (score 5.9)
  phnT (VSAK1_17757): 2-aminoethylphosphonate ABC transporter, ATP-binding protein (TC 3.A.1.9.1)
  phnU (VSAK1_17752): 2-aminoethylphosphonate ABC transporter, permease protein I (TC 3.A.1.9.
  phnR (VSAK1_17747): 2-aminoethylphosphonate utilization regulator, GntR family
Operon phnS2-PF01663-phnU2-phnV2-phnT2-COG0560
  Site: TTACTGACCTAGTCCAGAGG at -30 (score 3.5)
  phnS2 (VSAK1_19529): 2-aminoethylphosphonate ABC transporter, periplasmic binding component (TC 3.A.1.9.1)
  PF01663 (VSAK1_19524): type I phosphodiesterase
  phnU2 (VSAK1_19519): 2-aminoethylphosphonate ABC transporter, permease protein I (TC 3.A.1.9.1)
  phnV2 (VSAK1_19514): 2-aminoethylphosphonate ABC transporter, permease protein II (TC 3.A.1.9.1)
  phnT2 (VSAK1_19509): 2-aminoethylphosphonate ABC transporter, ATP-binding protein (TC 3.A.1.9.1)
  COG0560 (VSAK1_19504): Phosphoserine phosphatase (EC 3.1.3.3)
Operon phnW-COG0160-phnX
  Sites: GATTTGGTCTGTACCAGTTT at -209 (score 5); AAATTGGTATAGTCCAAATA at -30 (score 5.5)
  phnW (VSAK1_17767): 2-aminoethylphosphonate:pyruvate aminotransferase (EC 2.6.1.37)
  COG0160 (VSAK1_17772): 4-aminobutyrate aminotransferase and related aminotransferases
  phnX (VSAK1_17777): 2-phosphonoacetaldehyde hydrolase (EC 3.11.1.1)
Operon phnR2
  Site: CCTCTGGACTAGGTCAGTAA at -123 (score 3.5)
  phnR2 (VSAK1_19534): 2-aminoethylphosphonate utilization regulator, GntR family
